TauR2 regulon
Roseovarius sp. 217, RegPrecise 3

Regulator family: GntR/MocR
Regulator locus tag: ROS217_02035
Regulog: TauR2 - Rhodobacterales
Regulator type: Transcription factor
Size: 5 genes in 2 operons
Method: comparative genomics reconstruction; positions are relative to the first gene's start codon

Regulated operons:
- COG-MhpC-COG1012 (PutA). Site: CTGTCCCTTC-(12)-CTGTCTCTCG at -233 (score 8.4). Genes: COG-MhpC (ROS217_02030): Epoxide hydrolase domain protein; COG1012 (PutA) (ROS217_02025): NAD-dependent aldehyde dehydrogenase (EC 1.2.1.3).
- ROS217_02040-ROS217_02045-ROS217_02050. Site: CTGTCCCCTT-(12)-CTGTCCCTTC at -139 (score 9.2). Genes: ROS217_02040: TRAP-type C4-dicarboxylate transport system, periplasmic component; ROS217_02045: TRAP-type C4-dicarboxylate transport system, large permease component; ROS217_02050: TRAP-type C4-dicarboxylate transport system, small permease component.
